# AMBRA1
Type: protein
Organism: Homo sapiens
Identifier: Q9C0C7
Protein name: Activating molecule in BECN1-regulated autophagy protein 1

Curated causal relations that act on it:
- CDK1 (Cyclin-dependent kinase 1) up-regulates the activity of AMBRA1 by phosphorylation at Ser1252 (QPTLPSSsPVPIPVS), Thr1238 (ASWDQPGtPGREPTQ).
  Evidence (PMID 37584777; Homo sapiens, HeLa cell; phosphorylation site remapping based on mass spec table): CDK1 phosphorylates AMBRA1 at T1209 and S1223.  CDK1-mediated phosphorylation primes PLK1 phosphorylation on AMBRA1 In this work, we show that AMBRA1 is sequentially phosphorylated at mitosis by CDK1 and PLK1 on multiple sites. In particular, CDK1 is responsible for the early phosphorylations on T1209 and S1223, and it promotes additional late phosphorylation events by PLK1 on AMBRA1. Altogether, these phosphorylation events are critical for proper spindle function and orientation. Indeed, phosphorylated AMBRA1 can interact with NUMA1 and is responsible for NUMA1 proper localization at the cell cortex. Moreover, we observe that loss of AMBRA1 leads to PLK1 protein stabilization and to an increase in phospho-NUMA1 levels which, in turn, contributes to spindle orientation defects.
- CHUK (Inhibitor of nuclear factor kappa-B kinase subunit alpha) up-regulates the activity of AMBRA1 by phosphorylation at Ser1043 (CRPEALNsGVEYYWD).
  Evidence (PMID 30217973; Homo sapiens, HeLa cell): Furthermore, we show that mitophagy function of AMBRA1 is post-translationally controlled, upon HUWE1 activity, by a positive phosphorylation on its serine 1014. This modification is mediated by the IKKα kinase and induces structural changes in AMBRA1, thus promoting its interaction with LC3/GABARAP (mATG8) proteins and its mitophagic activity.
- CyclinB/CDK1 (complex: CDK1, CCNB1) up-regulates the activity of AMBRA1 by phosphorylation at Ser1252 (QPTLPSSsPVPIPVS), Thr1238 (ASWDQPGtPGREPTQ).
  Evidence (PMID 37584777; Homo sapiens, HeLa cell; phosphorylation site remapping based on mass spec table): CDK1 phosphorylates AMBRA1 at T1209 and S1223.  CDK1-mediated phosphorylation primes PLK1 phosphorylation on AMBRA1 In this work, we show that AMBRA1 is sequentially phosphorylated at mitosis by CDK1 and PLK1 on multiple sites. In particular, CDK1 is responsible for the early phosphorylations on T1209 and S1223, and it promotes additional late phosphorylation events by PLK1 on AMBRA1. Altogether, these phosphorylation events are critical for proper spindle function and orientation. Indeed, phosphorylated AMBRA1 can interact with NUMA1 and is responsible for NUMA1 proper localization at the cell cortex. Moreover, we observe that loss of AMBRA1 leads to PLK1 protein stabilization and to an increase in phospho-NUMA1 levels which, in turn, contributes to spindle orientation defects.
- ULK1 (Serine/threonine-protein kinase ULK1) up-regulates AMBRA1 by phosphorylation.
  Evidence (PMID 20921139; Homo sapiens): When autophagy is induced, ulk1 phosphorylates ambra1, releasing the autophagy core complex from dynein. Its subsequent relocalization to the endoplasmic reticulum enables autophagosome nucleation. Ambra1-dlc1 dissociates from the dynein complex upon ulk1-dependent ambra1 phosphorylation.
- ULK1/Atg13/Fip200 (complex: ATG13, ULK1, RB1CC1) up-regulates the activity of AMBRA1 by phosphorylation.
  Evidence (PMID 20921139; Mus musculus): When autophagy is induced, ulk1 phosphorylates ambra1, releasing the autophagy core complex from dynein. Its subsequent relocalization to the endoplasmic reticulum enables autophagosome nucleation. Ambra1-dlc1 dissociates from the dynein complex upon ulk1-dependent ambra1 phosphorylation.
- DYNLL1 (Dynein light chain 1, cytoplasmic) down-regulates AMBRA1 by binding.
  Evidence (PMID 20921139; Homo sapiens): The beclin 1vps34 complex is tethered to the cytoskeleton through an interaction between the beclin 1interacting protein ambra1 and dynein light chains 1/2.
- DYNLL2 (Dynein light chain 2, cytoplasmic) down-regulates AMBRA1 by binding.
  Evidence (PMID 20921139; Homo sapiens): The beclin 1 vps34 complex is tethered to the cytoskeleton through an interaction between the beclin 1 interacting protein ambra1 and dynein light chains 1/2
- MTOR (Serine/threonine-protein kinase mTOR) down-regulates the activity of AMBRA1 by phosphorylation at Ser52 (KRVELPDsPRSTFLL).
  Evidence (PMID 23524951): We show that under non-autophagic conditions, mTOR inhibits AMBRA1 by phosphorylation, whereas on autophagy induction, AMBRA1 is dephosphorylated. In this condition, AMBRA1, interacting with the E3-ligase TRAF6, supports ULK1 ubiquitylation by LYS-63-linked chains, and its subsequent stabilization, self-association and function. As ULK1 has been shown to activate AMBRA1 by phosphorylation, the proposed pathway may act as a positive regulation loop, which may be targeted in human disorders linked to impaired autophagy. mTOR phosphorylates AMBRA1 at Ser 52, inhibiting its role in ULK1 modification
- RNF2 (E3 ubiquitin-protein ligase RING2) destabilizes AMBRA1 by ubiquitination at Lys45 (RWMKWEGkRVELPDS).
  Evidence (PMID 24980959; Homo sapiens): RNF2 ubiquitinates AMBRA1 at lysine 45. These data indicate that RNF2 directly accelerates the degradation of AMBRA1.